One subsystem of Koduru2022 - Lactococcus lactis subsp. lactis IL1403 (BioModels MODEL2210190010), a genome-scale metabolic model of Lactococcus lactis: 58 reactions and 57 genes.

1. acetylornithine transaminase, EC 2.6.1.11
   N2 Acetyl L ornithine + 2_Oxoglutarate <-> N Acetyl L glutamate 5 semialdehyde + L_Glutamate  (cytoplasm)
   Genes: COBRAProtein29

2. methionyl aminopeptidase, EC 3.4.11.18
   Gly glu L + H2O <-> L_Glutamate + Glycine  (cytoplasm)
   Genes: COBRAProtein489

3. methionyl aminopeptidase, EC 3.4.11.18
   Gly asp L + H2O <-> L_Aspartate + Glycine  (cytoplasm)
   Genes: COBRAProtein489

4. chitinase intracellular
   Chtn c + H2O -> N Acetyl D glucosamine  (cytoplasm)
   Genes: COBRAProtein124

5. chitobiose N-acetylglucosaminohydrolase
   chitobiose + H2O <-> 2 N Acetyl D glucosamine  (cytoplasm)
   Genes: COBRAProtein543

6. N-acetylglucosamine kinase, EC 2.7.1.59
   N Acetyl D glucosamine + ATP -> N Acetyl D glucosamine 6 phosphate + ADP + H  (cytoplasm)
   Genes: COBRAProtein551

7. N acetylglucosamine 6 phosphate deacetylase, EC 3.5.1.25
   N Acetyl D glucosamine 6 phosphate + H2O -> Acetate + D Glucosamine 6 phosphate  (cytoplasm)
   Genes: COBRAProtein51

8. glucosamine 6 phosphate deaminase, EC 3.5.99.6
   D Glucosamine 6 phosphate + H2O -> D Fructose 6 phosphate + Ammonium  (cytoplasm)
   Genes: COBRAProtein234

9. glutamine fructose 6 phosphate transaminase, EC 2.6.1.16
   D Fructose 6 phosphate + L_Glutamine -> D Glucosamine 6 phosphate + L_Glutamate  (cytoplasm)
   Genes: COBRAProtein248

10. phosphoglucosamine mutase, EC 5.4.2.10
   D Glucosamine 1 phosphate <-> D Glucosamine 6 phosphate  (cytoplasm)
   Genes: COBRAProtein396

11. mannitol 1 phosphate 5 dehydrogenase, EC 1.1.1.17
   D Mannitol 1 phosphate + NAD+ <-> D Fructose 6 phosphate + H + Nicotinamide adenine dinucleotide reduced  (cytoplasm)
   Genes: COBRAProtein332

12. mannose 6 phosphate isomerase, EC 5.3.1.8
   D Mannose 6 phosphate <-> D Fructose 6 phosphate  (cytoplasm)
   Genes: COBRAProtein341

13. N-acetylmuramic acid 6-phosphate etherase, EC 4.2.1.126
   N-Acetylmuramic acid 6-phosphate + H2O <-> N Acetyl D glucosamine 6 phosphate + 2 H + D-Lactate  (cytoplasm)
   Genes: COBRAProtein551

14. deoxyribose phosphate aldolase, EC 4.1.2.4
   2 Deoxy D ribose 5 phosphate -> Acetaldehyde + Glyceraldehyde 3 phosphate  (cytoplasm)
   Genes: COBRAProtein198

15. glucosamine 1 phosphate N acetyltransferase, EC 2.3.1.157
   Acetyl_CoA + D Glucosamine 1 phosphate -> N Acetyl D glucosamine 1 phosphate + Coenzyme_A + H  (cytoplasm)
   Genes: COBRAProtein227

16. UDP N acetylglucosamine diphosphorylase, EC 2.7.7.23
   N Acetyl D glucosamine 1 phosphate + H + UTP -> Diphosphate + UDP N acetyl D glucosamine  (cytoplasm)
   Genes: COBRAProtein227

17. D-galactose 1-epimerase, EC 5.1.3.14
   UDP N acetyl D glucosamine <-> UDP-N-acetyl-D-mannosamine  (cytoplasm)
   Genes: COBRAProtein529

18. UDP N acetyl D glucosamine 4 epimerase, EC 5.1.3.2, 5.1.3.7
   UDP N acetyl D glucosamine <-> UDP-N-acetyl-D-galactosamine  (cytoplasm)
   Genes: COBRAProtein529

19. glucuronate isomerase D glucuronate, EC 5.3.1.12
   D_Glucuronate <-> D_Fructuronate  (cytoplasm)
   Genes: COBRAProtein288

20. Mannonate oxidoreductase, EC 1.1.1.57
   D_Mannonate + NAD+ <-> D_Fructuronate + H + Nicotinamide adenine dinucleotide reduced  (cytoplasm)
   Genes: COBRAProtein342

21. glucuronate isomerase D galacturonate, EC 5.3.1.12
   D_Galacturonate <-> D_Tagaturonate  (cytoplasm)
   Genes: COBRAProtein288

22. maltose O acetyltransferase, EC 2.3.1.79
   Acetyl_CoA + Maltose -> Acetyl_maltose + Coenzyme_A  (cytoplasm)
   Genes: COBRAProtein337

23. phosphopentomutase, EC 5.4.2.7
   alpha D Ribose 1 phosphate <-> alpha D Ribose 5 phosphate  (cytoplasm)
   Genes: COBRAProtein436

24. UDP N acetylenolpyruvoylglucosamine reductase, EC 1.1.1.158
   H + Nicotinamide adenine dinucleotide phosphate reduced + UDP N acetyl 3 O 1 carboxyvinyl D glucosamine -> NADP+ + UDP N acetylmuramate  (cytoplasm)
   Genes: COBRAProtein524

25. L-iditol 2-dehydrogenase, EC 1.1.1.14
   L-Iditol + NAD+ <-> H + Nicotinamide adenine dinucleotide reduced + L-Sorbose  (cytoplasm)
   Genes: COBRAProtein110

26. D-sorbitol dehydrogenase, EC 1.1.1.14
   NAD+ + D-Sorbitol -> D_Fructose + H + Nicotinamide adenine dinucleotide reduced  (cytoplasm)
   Genes: COBRAProtein110

27. fructokinase, EC 2.7.1.1
   ATP + D_Fructose -> ADP + D Fructose 6 phosphate + H  (cytoplasm)
   Genes: COBRAProtein220

28. Mannitol dehydrogenase
   D_Fructose + H + Nicotinamide adenine dinucleotide reduced -> D-Mannitol + NAD+  (cytoplasm)
   Genes: COBRAProtein110

29. L-sorbitol dehydrogenase (L-sorbose-producing), EC 1.1.1.14
   NAD+ + L-Sorbitol -> H + Nicotinamide adenine dinucleotide reduced + L-Sorbose  (cytoplasm)
   Genes: COBRAProtein110

30. L Arabitol NADP 1 oxidoreductase, EC 1.1.1.21
   L-Arabinose + H + Nicotinamide adenine dinucleotide phosphate reduced <-> L Arabinitol + NADP+  (cytoplasm)
   Genes: COBRAProtein574

31. chitinase, extracellular, EC 3.2.1.14
   Chtn c + 2 H2O -> 3 N Acetyl D glucosamine  (extracellular)
   Genes: COBRAProtein577

32. 2-Deoxy-5-keto-D-gluconate 6-phosphate aldolase, EC 4.1.2.29
   2-Deoxy-5-keto-D-gluconic acid 6-phosphate -> Dihydroxyacetone_phosphate + Malonate semialdehyde  (cytoplasm)
   Genes: COBRAProtein204

33. alkaline phosphatase, EC 3.1.3, 3.1.3.1, 3.1.3.2
   Dihydroxyacetone_phosphate + H2O -> Dihydroxyacetone + Phosphate  (cytoplasm)
   Genes: COBRAProtein70

34. Dihydroxyacetone phosphotransferase, EC 2.7.1.121
   Dihydroxyacetone + Phosphoenolpyruvate -> Dihydroxyacetone_phosphate + Pyruvate  (cytoplasm)
   Genes: COBRAProtein171 and COBRAProtein172 and COBRAProtein173 and COBRAProtein14 and COBRAProtein15

35. D Fructose 1 phosphate D glyceraldehyde 3 phosphate lyase, EC 4.1.2.13
   D Fructose 1 phosphate <-> Dihydroxyacetone_phosphate + D_Glyceraldehyde  (cytoplasm)
   Genes: COBRAProtein207 or COBRAProtein629

36. L xylulose 1 phosphate glycolaldehyde lyase glycerone phosphate forming
   Xylulose 1-phosphate <-> Dihydroxyacetone_phosphate + Glycolaldehyde + 3 H  (cytoplasm)
   Genes: COBRAProtein645

37. Dihydroxyacetone kinase, EC 2.7.1.29
   ATP + Dihydroxyacetone -> ADP + Dihydroxyacetone_phosphate + 2 H  (cytoplasm)
   Genes: COBRAProtein590 and COBRAProtein591

38. inositol 2-dehydrogenase, EC 1.1.1.18
   myo_Inositol + NAD+ -> 2-Inosose + H + Nicotinamide adenine dinucleotide reduced  (cytoplasm)
   Genes: COBRAProtein612 or COBRAProtein612

39. N-acetyl-D-mannosamine kinase, EC 2.7.1.60
   N-Acetyl-D-mannosamine + ATP -> N Acetyl D mannosamine 6 phosphate + ADP + H  (cytoplasm)
   Genes: COBRAProtein618

40. N acetylmannosamine 6 phoshpate epimerase, EC 5.1.3.9
   N Acetyl D mannosamine 6 phosphate -> N Acetyl D glucosamine 6 phosphate  (cytoplasm)
   Genes: COBRAProtein71

41. 2,5-diketo-D-gluconate reductase
   2,5-diketo-D-gluconate + H + Nicotinamide adenine dinucleotide phosphate reduced -> 2-Dehydro-L-gulonate + NADP+  (cytoplasm)
   Genes: COBRAProtein619

42. Galactitol 1 phosphate NAD oxidoreductase, EC 1.1.1.251, 1.1.1.
   Galactitol 1 phosphate + NAD+ <-> H + Nicotinamide adenine dinucleotide reduced + D Tagatose 6 phosphate  (cytoplasm)
   Genes: COBRAProtein110

43. Phosphofructokinase, EC 2.7.1.11
   ATP + D Tagatose 6 phosphate -> ADP + H + D Tagatose 1 6 biphosphate  (cytoplasm)
   Genes: COBRAProtein206

44. lactase, EC 3.2.1.108, 3.2.1.23
   H2O + Lactose -> D_Galactose + D-Glucose  (cytoplasm)
   Genes: COBRAProtein637 or COBRAProtein638

45. aldose 1-epimerase
   D_Galactose <-> alpha-D galactose  (cytoplasm)
   Genes: COBRAProtein632 or COBRAProtein633

46. galactokinase
   alpha-D galactose + ATP -> ADP + alpha D Galactose 1 phosphate + H  (cytoplasm)
   Genes: COBRAProtein631

47. galactose 1 phosphate uridylyltransferase, EC 2.7.7.10
   alpha D Galactose 1 phosphate + H + UTP <-> Diphosphate + UDPgalactose  (cytoplasm)
   Genes: COBRAProtein238 or COBRAProtein239

48. UDPglucose 4 epimerase, EC 5.1.3.2
   UDPglucose <-> UDPgalactose  (cytoplasm)
   Genes: COBRAProtein529 or COBRAProtein531 or COBRAProtein530

49. UDPglucose--hexose-1-phosphate uridylyltransferase, EC 2.7.7.12
   alpha D Galactose 1 phosphate + UDPglucose <-> D Glucose 1 phosphate + UDPgalactose  (cytoplasm)
   Genes: COBRAProtein238 or COBRAProtein238

50. UTP glucose 1 phosphate uridylyltransferase, EC 2.7.7.9
   D Glucose 1 phosphate + H + UTP <-> Diphosphate + UDPglucose  (cytoplasm)
   Genes: COBRAProtein240

51. L-arabinose isomerase, EC 5.3.1.4, 5.3.1.5
   L-Arabinose <-> L-Ribulose  (cytoplasm)
   Genes: COBRAProtein630

52. a-galactosidase (melibiose), EC 3.2.1.22
   H2O + Melibiose -> D_Galactose + D-Glucose  (cytoplasm)
   Genes: COBRAProtein637

53. alpha-xylosidase YicI, EC 3.2.1.177
   H2O + xyloside -> D-Xylose  (cytoplasm)
   Genes: COBRAProtein653 or COBRAProtein652

54. xylose isomerase, EC 5.3.1.5
   D-Xylose <-> D-Xylulose  (cytoplasm)
   Genes: COBRAProtein608

55. xylulokinase, EC 2.7.1.17
   ATP + D-Xylulose -> ADP + H + D-Xylulose 5-phosphate  (cytoplasm)
   Genes: COBRAProtein278 or COBRAProtein617

56. XYLAGLUC
   H2O + glucuronoxylan -> 4-O-methyl-alpha-D-glucuronate + 14bdxyln  (cytoplasm)
   Genes: COBRAProtein682

57. AGLUCRDASE
   H2O + p-nitrophenyl-A-D-glucuronide -> H + D-glucopyranuronate + 4-nitrophenol  (cytoplasm)
   Genes: COBRAProtein682

58. EXOLIGXYLASE
   H2O + B-D-xyl-14-B-D-xyl-14-B-D-xyl-14-B-D-xyl -> 2 B-D-xyl-14-A-xyl  (cytoplasm)
   Genes: COBRAProtein682

Subsystem: Alternate carbon metabolism